Pathway figure: Linking Pathogenic Mechanisms of Alcoholic Liver Disease With Clinical Phenotypes
Paper: Linking Pathogenic Mechanisms of Alcoholic Liver Disease With Clinical Phenotypes. Laura E. Nagy, et al. Gastroenterology. ;150(8):1756-1768. PMC4887335, F1
Text mining of the figure suggests these Homo sapiens genes: CYLD, TRADD, TAB3, TAB2, MLKL, BID, FADD

Caption: Alcohol consumption increases intestinal permeability resulting in increased influx of LPS into the liver. LPS activates Kupffer cells to produce TNF. TNF binds to its receptor (TNFR1), which recruits TNFR-associated death domain (TRADD), RIP1, cellular inhibitor of apoptosis proteins 1 (cIAP1/2), and linear ubiquitin chain assembly complex (LUBAC) and promotes the linear ubiquitination of RIP1. This leads to activation of NF-κB by the ubiquitin chain-dependent recruitment of transforming growth factor beta-activated kinase 1/MAP3K7 binding protein 2 (TAB2) and 3 (TAB3), transforming growth factor beta-activated kinase 1 (TAK1), and the I-κB kinase (IKK) complex. CYLD removes the ubiquitin chain from RIP1, and de-ubiquitinated RIP1 interacts with TRADD, fas-associated protein with a death domain (FADD), caspase-8, and the CASP8 and FADD-like apoptosis regulator (CFLAR), resulting in caspase-8 activation. Activated caspase-8 cleaves Bid to activate the mitochondrial apoptotic pathway and induce apoptosis; it also cleaves RIP1 and RIP3 to inactivate RIP1–RIP3-mediated necroptosis. When cIAPs are depleted and caspase-8 is inhibited, RIP1 and RIP3 interact via RHIM domains to from the amyloid-like necrosome. Auto- and trans-phosphorylated RIP1 and RIP3 then recruit downstream MLKL to initiate necroptosis. In the absence of cIAPs, RIP1, RIP3, TRADD, caspase-8, and CFLAR form a complex called the ripoptosome, which activates caspase-8 and apoptosis and requires RIP1 kinase activity.
